RHEA:11504: demethylsterigmatocystin 6-O-methyltransferase

Enzyme classification: EC 2.1.1.109, demethylsterigmatocystin 6-O-methyltransferase
Equation: 6-demethylsterigmatocystin + S-adenosyl-L-methionine = sterigmatocystin + S-adenosyl-L-homocysteine + H(+)
Participants:
- 6-demethylsterigmatocystin: CHEBI:18236; formula C17H10O6, charge 0; SMILES O=c1c2c(O)cccc2oc2c3c(cc(O)c12)O[C@H]1OC=C[C@@H]31
- S-adenosyl-L-methionine [S-adenosyl-L-methionine zwitterion]: CHEBI:59789; formula C15H23N6O5S, charge 1; SMILES C[S+](CC[C@H]([NH3+])C(=O)[O-])C[C@H]1O[C@@H](n2cnc3c(N)ncnc32)[C@H](O)[C@@H]1O
- sterigmatocystin: CHEBI:18227; formula C18H12O6, charge 0; SMILES COc1cc2c(c3oc4cccc(O)c4c(=O)c13)[C@@H]1C=CO[C@@H]1O2
- S-adenosyl-L-homocysteine [S-adenosyl-L-homocysteine zwitterion]: CHEBI:57856; formula C14H20N6O5S, charge 0; SMILES Nc1ncnc2c1ncn2[C@@H]1O[C@H](CSCC[C@H]([NH3+])C(=O)[O-])[C@@H](O)[C@H]1O
- H(+) [hydron]: CHEBI:15378; formula H, charge 1; SMILES [H+]
Reaction SMILES (left to right): [H][C@]12O/C=C\[C@@]1([H])/C1=C(/C=C(/O)C3=C1OC1=C(C3=O)C(O)=CC=C1)O2.C[S+](CC[C@H]([NH3+])C(=O)[O-])C[C@H]1O[C@@H](N2C=NC3=C2N=CN=C3N)[C@H](O)[C@@H]1O>>[H][C@]12OC=C[C@@]1([H])C1=C(C=C(OC)C3=C1OC1=C(C3=O)C(O)=CC=C1)O2.NC1=NC=NC2=C1N=CN2[C@@H]1O[C@H](CSCC[C@H]([NH3+])C(=O)[O-])[C@@H](O)[C@H]1O.[H+]
Status: approved, chemically balanced.
Gene Ontology function: GO:0047145 demethylsterigmatocystin 6-O-methyltransferase activity
Cross-references: MetaCyc 2.1.1.109-RXN; KEGG R03112

Enzymes curated in Swiss-Prot (3 proteins, 3 organisms):
- Aspergillus parasiticus (strain ATCC 56775 / NRRL 5862 / SRRC 143 / SU-1): aflO, Demethylsterigmatocystin 6-O-methyltransferase (Q9UQY0; physiological direction left-to-right; experimental; PMID:10543813)
- Aspergillus flavus (strain ATCC 200026 / FGSC A1120 / IAM 13836 / NRRL 3357 / JCM 12722 / SRRC 167): omtB, Demethylsterigmatocystin 6-O-methyltransferase (Q9P900)
- Aspergillus nidulans (strain FGSC A4 / ATCC 38163 / CBS 112.46 / NRRL 194 / M139) (Emericella nidulans): Demethylsterigmatocystin 6-O-methyltransferase stcP (P9WEP8; curator inference; PMID:8900026)

Literature: PMID:2802602, PMID:16349476, PMID:10543813
